# PASMC
Organism: Homo sapiens
Source: CSPA celltype, cell type

Members (265):
1. ABCA1, ABCA8, ABCC1, ABCC4, ACE, ACVR1, ADAM10, ADAM15, ADAM17, ADCY7, ADCY9, ADGRA2, ADGRE2, ADGRE5, ADGRL2, ADGRL4, AKAP11, ALCAM, ANGPT1, ANO6, ANPEP, ANTXR1, ASPH, ATG9A, ATP1B1, ATP1B3, ATP6AP1, ATP6V0A1, ATRN, AXL, BCAM, BSG, BST1, BST2, BTN2A1, C1orf159, CA12, CACNA2D1, CACNG6, CALU, CD109, CD151, CD200, CD276, CD44, CD46, CD47, CD55, CD58, CD59
2. CD63, CDCP1, CDH13, CDH2, CDH5, CDH6, CEMIP2, CHST6, CLDND1, CLMP, CNNM2, CNNM4, CNTN3, COL1A1, COL6A2, COLEC12, CPM, CSPG4, DAG1, DCBLD1, DCBLD2, DDR2, DNASE1L1, DPP4, ECE1, EDNRA, EFNB1, EGFR, ELFN2, EMILIN1, EMP1, EMP3, ENG, EPHA2, EPHA5, EPHB2, ERBB2, F2R, FAM171A1, FAM234A, FAP, FAS, FAT1, FAT4, FBN1, FGFRL1, FGL2, FLNA, FLRT2, FN1
3. GALNT5, GGT5, GLT8D1, GOLM1, GOLM2, GPC1, GPR155, HEG1, HSP90B1, HSPG2, HYOU1, ICAM1, ICAM2, ICAM5, IFNAR1, IGF1R, IGF2R, IKBIP, IL13RA2, IL17RA, IL18R1, IL1R1, IL1RAP, IL6ST, INSR, ISLR, ITFG1, ITGA1, ITGA10, ITGA11, ITGA2, ITGA3, ITGA4, ITGA5, ITGAV, ITGB1, ITGB5, ITGB8, JAG1, JAM3, KIAA1549, KIRREL1, LAMA4, LAMC1, LAMP1, LMAN2, LNPEP, LRP1, LRRC15, LRRC8A
4. LSAMP, LTBR, M6PR, MELTF, MICA, MILR1, MME, MPZL1, MRC2, MXRA8, NAALADL2, NCAM2, NCR3LG1, NECTIN1, NECTIN3, NEGR1, NEO1, NOTCH1, NPR3, NPTN, NRCAM, NRP1, NRP2, NT5E, OSMR, P4HA1, P4HA2, PCDH1, PCDH7, PCDHGA12, PCDHGB1, PCDHGB4, PCDHGB5, PCDHGB7, PCDHGC3, PDE4B, PDGFRA, PDGFRB, PIEZO1, PLAUR, PLOD1, PLOD2, PLXNA1, PLXNB1, PLXNB2, PLXND1, PRNP, PROCR, PTGFRN, PTGIR
5. PTK7, PTPRB, PTPRF, PTPRG, PTPRJ, PTPRK, PTPRM, PVR, ROR1, RTN4, S1PR1, S1PR2, SCARA3, SCARB2, SGCB, SIRPA, SIRPB1, SLC12A2, SLC12A6, SLC14A1, SLC1A4, SLC22A23, SLC22A4, SLC26A2, SLC29A1, SLC2A1, SLC2A9, SLC38A1, SLC39A10, SLC39A14, SLC39A6, SLC3A2, SLC43A3, SLC44A2, SLC4A7, SLC6A8, SLC6A9, SLC7A1, SLC9A1, SLC9A7, SSR2, SYPL1, TCTN2, TEK, TENM2, TENM4, TFPI, TFRC, TGFBR2, THBD
6. THBS1, THSD1, THY1, TIMP1, TM9SF3, TMED9, TPBG, TPI1, TSPAN3, TSPAN6, TSPAN8, ULBP2, UNC5B, VASN, VCAM1